Pathway figure: Fibroblast Low-density lipoprotein (LDL)-related protein-1 (LRP-1) signaling in renal fibrogenesis
Paper: LRP-1: Functions, Signaling and Implications in Kidney and Other Diseases. Ling Lin, et al. Int J Mol Sci. 2014 Dec;15(12):22887-22901. PMC4284744, F1
Candidate Homo sapiens genes, from OCR of the figure and alias matching: LRP1, ILK, BAD

Caption: Fibroblast Low-density lipoprotein (LDL)-related protein-1 (LRP-1) signaling in renal fibrogenesis. Interaction of LRP-1 and its ligands mediates fibroblast differentiation and transdifferentiation. Tissue-type plasminogen activator (tPA) binds to LRP-1 and induces its tyrosine phosphorylation, followed by activation of: (1) extracellular signal-regulated kinases (Erk)1/2 pathway to stimulate matrix metalloproteinase (MMP)-9 production and trigger the epithelial mesenchymal transition (EMT); (2) p90 ribosomal S6 kinase (p90RSK) and Bad pathway to promote fibroblast survival; (3) p90RSK and glycogen synthase kinase (GSK)3β pathway to induce proliferation; (4) TGF-β1-mediated β1 integrin and integrin-linked kinase (ILK) pathway to induce myofibroblast activation. Connective tissue growth factor (CTGF) binds and induces LRP-1 tyrosine phosphorylation, and promotes TGF-β1-mediated Erk1/2 activation, which leads to synergistic activation of myofibroblasts. Figure was modified with permission []. * stands for phosphorylation.
